A compound

[Properties]
- Formula: C30H52O2
- Exact mass: 444.3967
- Mol weight: 444.73

[Reactions]
- this compound <=> (S)-2,3-Epoxysqualene + H2O (R09743, EC 4.2.1.128)

[Pathways]
- Sesquiterpenoid and triterpenoid biosynthesis (map00909)

[Classification]
- Lipids > PR  Prenol lipids > PR01 Isoprenoids > PR0106 C30 isoprenoids (triterpenes) > PR010614 Lupane triterpenoids
- Phytochemical compounds > Terpenoids > Triterpenoids (C30) > Lupanes

This compound is Lupan-3beta,20-diol.
KEGG compound C19863
Also called: 3beta,20-Dihydroxylupane; Monogynol A

[Cross-references]
- PubChem: 135626330
